Possible Homo sapiens genes, matched automatically to the figure's text: CCA1, ELF4, ELF3

Caption: Interactions between the circadian clock and leaf senescence. (A) Age information integrates with the circadian clock through TOC1, one of the core oscillators, resulting in the shortening of the circadian period with leaf senescence. Age-declined CCA1 induced the expression of ORE1 and suppression of GLK2 along leaf aging. PRR9 in the morning loop directly activates ORE1, and indirectly suppress miRNA164, forming the feed-forward pathway. The evening complex (EC) negatively regulates jasmonate-induced leaf senescence by repressing the expression of MYC2. Inactivation of EC complex causes the activation of MYC2, which induces SAG29, ANAC019, ANAC055, and ANAC072, promoting leaf senescence. ELF3, a component of EC, negatively affects ORE1 expression by repressing PIF4/5. (B) FHY3/FAR1 is required for the light-induced expression of CCA1 and the role of FHY3/FAR1 in activating CCA1 expression is antagonistically regulated by TOC1 and PIF5. Under diurnal cycle conditions, the high levels of FHY3 and FAR1 and low levels of PIF5 and TOC1 at the end of the evening contribute to the peak expression of the morning gene CCA1 before dawn. However, at aged leaves, FHY3 plays a role as a negative regulator of leaf senescence by suppressing WRKY28. Age-declined CCA1 expression might be due to PIF5, whose activity is increased at senescence conditions.
Paper: The Role of Light and Circadian Clock in Regulation of Leaf Senescence. Juhyeon Lee, et al. Front Plant Sci. 2021;12:669170. PMC8075161, F2
Pathway figure: Light and Circadian Clock in Regulation of Leaf Senescence
